SBML model, repository sybila/biodivine-boolean-models: Nsp9 protein (part 2 of 2)

Organism: Homo sapiens

- EDN1-homo_complex_ER (csa44): level 1 if csa43 = 1; otherwise 0
   inputs: EDN1-homo_complex_nucleus (csa43) (activates)
   PMID 16713569
   PMID:16713569
- EDN1-homo_complex_nucleus (csa36): level 1 if sa1074 = 1 and sa1003 = 1; otherwise 0
   inputs: EDN1_nucleus (sa1074) (activates), EDN1_nucleus (sa1003) (activates)
   PMID 15568807
   PMID:15568807
- eifcomp_complex: level 1 if sa1424 = 1 and sa985 = 1; otherwise 0
   inputs: Nsp9_nucleus (activates), EIF4H (activates)
   PMID 32353859
   PMID:32353859
- COPS_complex_nucleus (csa40): level 1 if sa1090 = 1 and sa1089 = 1 and sa1087 = 1 and sa1086 = 1 and sa1088 = 1 and sa1091 = 1; otherwise 0
   inputs: COPS2 (activates), COPS4 (activates), COPS5 (activates), COPS6 (activates), COPS7A (activates), COPS8 (activates)
   PMID 16045761, PMID 19295130, PMID 26186194, PMID 28514442, PMID 27173435, PMID 22939629
   [COPS4]PMID:16045761, 19295130, 26186194, 28514442, 27173435, 22939629, 22863883, 26344197 [COPS5]PMID:19615732, 18850735, 16045761, 21145461, 19295130, 28514442, 27173435, 16624822, 23408908, 22939629, 22863883, 26344197, 10903862, 26976604 [COPS6] PMID:10903862, 26344197, 22863883, 22939629, 27173435, 28514442, 26186194, 19295130, 21145461, 16045761, 19615732 [COPS7A] PMID:19295130, 26186194, 26496610, 28514442, 12628923, 27833851, 22939629, 22863883, 26344197, 10903862 [COPS8] PMID:16045761, 26186194, 28514442, 27173435, 11967155, 22939629, 22863883, 26344197, 9707402
- EDN1-homo_complex_nucleus (csa42): level 1 if csa36 = 1 and sa1086 = 1; otherwise 0
   inputs: EDN1-homo_complex_nucleus (csa36) (activates), COPS6 (activates)
   PMID 16169070
   PMID:16169070
- EDN1-homo_complex_nucleus (csa43): level 1 if csa36 = 1 and sa1108 = 1; otherwise 0
   inputs: EDN1-homo_complex_nucleus (csa36) (activates), UBQLN4 (activates)
   PMID 16713569
   PMID:16713569
- EDN1-homo_complex_ER (csa39): level 1 if csa36 = 1; otherwise 0
   inputs: EDN1-homo_complex_nucleus (csa36) (activates)
   PMID 16713569
   PMID:16713569
- TAT-HIV_complex: level 1 if sa981 = 1 and sa1063 = 1; otherwise 0
   inputs: GTF2F2 (activates), TAT (activates)
   PMID 8934526
   PMID:8934526
- dcafcomp_complex: level 1 if sa1424 = 1 and sa983 = 1; otherwise 0
   inputs: Nsp9_nucleus (activates), DCAF7 (activates)
   PMID 32353859
   PMID:32353859
- SPARTcomp_complex: level 1 if sa970 = 1 and sa1071 = 1; otherwise 0
   inputs: SPART (activates), AIFM1 (activates)
   PMID 19765186
   PMID:19765186
- pathogen_complex: level 1 if sa1257 = 1 and a7c94 = 1 and sa1374 = 1 and sa1376 = 1 and sa1378 = 1; otherwise 0
   inputs: Nsp10_cytoplasm (sa1257) (activates), Nsp9_cytoplasm (a7c94) (activates), Nsp16 (activates), NEMF (activates), Nsp14_cytoplasm (activates)
   doi: 10.1101/2020.03.31.019216 doi: 10.1101/2020.04.17.047498 doi: 10.1101/2020.04.26.061705 doi: 10.1101/2020.06.17.156455
- HCTcomp_complex: level 1 if sa1228 = 1 and sa1237 = 1; otherwise 0
   inputs: CA12 (activates), Hydrochlorothiazide_drug (activates)
   PMID 19119014
   Pubmed:19119014
- FOCADcomp_complex: level 1 if sa1318 = 1 and sa1183 = 1 and sa997 = 1; otherwise 0
   inputs: FOCAD (activates), Nsp7_cytoplasm (sa1183) (activates), Nsp8 (activates)
   doi: 10.1101/2020.06.17.156455
- spartcomp_complex: level 1 if sa1428 = 1 and sa970 = 1; otherwise 0
   inputs: Nsp9_cytoplasm (sa1428) (activates), SPART (activates)
   PMID 32353859
   PMID:32353859
- RNArecognition_complex: level 1 if csa83 = 1 and sa1253 = 1; otherwise 0
   inputs: homodimer_complex (activates), ssRNAoligo_rna (activates)
   PMID 19153232
- mat2bcomp_complex: level 1 if a7c94 = 1 and sa962 = 1; otherwise 0
   inputs: Nsp9_cytoplasm (a7c94) (activates), MAT2B (activates)
   PMID 32353859
   10.1038/s41586-020-2286-9 PMID:32353859 Taxonomy ID:2697049
- SAdComp2_complex: level 1 if sa1122 = 1 and sa1146 = 1; otherwise 0
   inputs: MAT2A (activates), S-Adenosylmethionine_drug (activates)
   PMID 12660248, PMID 12023972, PMID 11596649
   PMID:12660248, 12023972, 11596649
- PTGScomp_complex: level 1 if sa1153 = 1 and sa1154 = 1; otherwise 0
   inputs: PTGS2 (activates), Rofecoxib_drug_default_compartment (sa1154) (activates)
   PMID 20724158, PMID 20166930, PMID 11752352, PMID 11398914, PMID 10693877, PMID 10555907
   PMID: 20724158, 20166930, 11752352, 11398914, 10693877,10555907, 10580458, 10566562, 10643177
- RHOA7comp_complex: level 1 if sa1430 = 1 and sa1305 = 1; otherwise 0
   inputs: Nsp7_cytoplasm (sa1430) (activates), RHOA (activates)
   PMID 32353859
   Pubmed:32353859
- MAT_complex: level 1 if sa1123 = 1 and sa1122 = 1 and sa962 = 1; otherwise 0
   inputs: MAT1A (activates), MAT2A (activates), MAT2B (activates)
   PMID 28514442, PMID 26186194, PMID 27548429, PMID 25416956, PMID 22863883, PMID 21516116
   [MAT1A] PMID:28514442, 26186194 [MAT2A] PMID:28514442, 27548429, 26186194, 25416956, 22863883, 21516116, 12671891
- NEC1_complex: level 1 if sa962 = 1 and sa1132 = 1; otherwise 0
   inputs: MAT2B (activates), PCSK1 (activates)
   PMID 25544563
   PMID:25544563
- AIFMFlaComp_complex: level 1 if sa1071 = 1 and sa1166 = 1; otherwise 0
   inputs: AIFM1 (activates), Flavin adenine dinucleotide_drug (activates)
   PMID 17016423, PMID 17139284, PMID 10592235
   PMID:17016423, 17139284, 10592235
- EDNRASitaComp_complex: level 1 if sa1116 = 1 and sa1169 = 1; otherwise 0
   inputs: EDNRA (activates), Sitaxentan_drug (activates)
   PMID 17472992, PMID 11752352, PMID 11849873, PMID 11728166, PMID 11447307, PMID 11704565
   PMID:17472992, 11752352, 11849873, 11728166, 11447307, 11704565, 10961375
- EDNRAmbComp_complex: level 1 if sa1116 = 1 and sa1172 = 1; otherwise 0
   inputs: EDNRA (activates), Ambrisentan_drug (activates)
   PMID 20811346, PMID 19920913, PMID 19601701, PMID 19389876
   PMID:20811346, 19920913, 19601701, 19389876
- EDNRAcetComp_complex: level 1 if sa1116 = 1 and sa1180 = 1; otherwise 0
   inputs: EDNRA (activates), Acetylsalicylic acid_drug (activates)
   PMID 10727528
   PMID:10727528
- EDNRMacComp_complex: level 1 if sa1116 = 1 and sa1177 = 1; otherwise 0
   inputs: EDNRA (activates), Macitentan_drug (activates)
   PMID 24261583, PMID 22862294, PMID 22458347
   PMID:24261583, 22862294, 22458347
- SPcomp_complex: level 1 if sa1337 = 1 and sa1340 = 1; otherwise 0
   inputs: SEPSECS (activates), Pyridoxal phosphate_simple_molecule (activates)
   PMID 17194211, PMID 11481605
   Pubmed:17194211 Pubmed:11481605
- MYCBPcomp_complex: level 1 if sa1184 = 1 and sa1219 = 1; otherwise 0
   inputs: Nsp12 (activates), MYCBP2 (activates)
   PMID 32353859
   PUBMED:32353859
- SBNOcomp_complex: level 1 if sa1184 = 1 and sa1195 = 1; otherwise 0
   inputs: Nsp12 (activates), SBNO1 (activates)
   PMID 32353859
   Pubmed:32353859
- s389_complex: level 1 if sa1184 = 1 and sa1198 = 1; otherwise 0
   inputs: Nsp12 (activates), BCKDK (activates)
   PMID 32353859
   Pubmed:32353859
- ADPcomp_complex: level 1 if sa1198 = 1 and sa1201 = 1; otherwise 0
   inputs: BCKDK (activates), ADP_simple_molecule (activates)
   PMID 17016423, PMID 17139284, PMID 10592235
   Pubmed:17016423 Pubmed:17139284 Pubmed:10592235
- dcafznf_complex: level 1 if sa964 = 1 and sa983 = 1; otherwise 0
   inputs: ZNF503 (activates), DCAF7 (activates)
   PMID 27705803
   PMID:27705803
- RBMcomp_complex: level 1 if sa1184 = 1 and sa1210 = 1; otherwise 0
   inputs: Nsp12 (activates), RBM41 (activates)
   PMID 32353859
   Pubmed:32353859
- ZNFcomp_complex: level 1 if sa1184 = 1 and sa1204 = 1; otherwise 0
   inputs: Nsp12 (activates), ZNF318 (activates)
   PMID 32353859
   Pubmed:32353859
- LARPcomp_complex: level 1 if sa1184 = 1 and sa1213 = 1; otherwise 0
   inputs: Nsp12 (activates), LARP4B  (activates)
   PMID 32353859
   PUBMED:32353859
- SRP54comp_complex: level 1 if sa997 = 1 and sa1369 = 1 and sa1372 = 1; otherwise 0
   inputs: Nsp8 (activates), SRP54 (activates), SRP19 (activates)
   PMID 32353859
   Pubmed:32353859
- ZC3H7Acomp_complex: level 1 if sa1184 = 1 and sa1216 = 1; otherwise 0
   inputs: Nsp12 (activates), ZC3H7A  (activates)
   PMID 32353859
   Pubmed:32353859
- NECINsComp_complex: level 1 if sa1132 = 1 and sa1160 = 1; otherwise 0
   inputs: PCSK1 (activates), Insulin (activates)
   PMID 17016423, PMID 17139284
   PMID:17016423, 17139284
- SCARB1_complex: level 1 if sa1430 = 1 and sa1225 = 1; otherwise 0
   inputs: Nsp7_cytoplasm (sa1430) (activates), SCARB1 (activates)
   PMID 32353859
   Pubmed:32353859
- CA12comp_complex: level 1 if sa1183 = 1 and sa1228 = 1; otherwise 0
   inputs: Nsp7_cytoplasm (sa1183) (activates), CA12 (activates)
   doi: 10.1101/2020.06.17.156455
- ZonisamideComp_complex: level 1 if sa1228 = 1 and sa1231 = 1; otherwise 0
   inputs: CA12 (activates), Zonisamide_drug (activates)
   PMID 19703035, PMID 18782051, PMID 18537527, PMID 17762320, PMID 17582922
   Pubmed:19703035 Pubmed:18782051 Pubmed:18537527 Pubmed:17762320 Pubmed:17582922
- EAcomp_complex: level 1 if sa1228 = 1 and sa1234 = 1; otherwise 0
   inputs: CA12 (activates), Ellagic Acid_drug (activates)
   PMID 20185318
   Pubmed:20185318
- HFTcomp_complex: level 1 if sa1228 = 1 and sa1241 = 1; otherwise 0
   inputs: CA12 (activates), Hydroflumethiazide_drug (activates)
   PMID 19119014
   Pubmed:19119014
- BZcomp_complex: level 1 if sa1228 = 1 and sa1244 = 1; otherwise 0
   inputs: CA12 (activates), Benzthiazide_drug (activates)
   PMID 19119014
   Pubmed:19119014
- AP2A2comp_complex: level 1 if sa1257 = 1 and sa1392 = 1; otherwise 0
   inputs: Nsp10_cytoplasm (sa1257) (activates), AP2A2 (activates)
   PMID 32353859
   Pubmed:32353859
- Fibrillin_complex_default_compartment (csa51): level 1 if csa8 = 1 and sa1139 = 1 and sa1433 = 1; otherwise 0
   inputs: Fibrillin_complex_default_compartment (csa8) (activates), ELN (activates), PLG (activates)
   PMID 21001709, PMID 10544250, PMID 10825173
   PMID:10825173, 10544250
- RofecoxibComp_complex: level 1 if sa1139 = 1 and sa1143 = 1; otherwise 0
   inputs: ELN (activates), Rofecoxib_drug_default_compartment (sa1143) (activates)
   PMID 17620346, PMID 16679386
   PMID: 17620346, 16679386
- NspComp_complex: level 1 if sa997 = 1 and a7c94 = 1; otherwise 0
   inputs: Nsp8 (activates), Nsp9_cytoplasm (a7c94) (activates)
   PMID 14962394
   PMID:14962394
- NECENVComp_complex: level 1 if sa1132 = 1 and sa1163 = 1; otherwise 0
   inputs: PCSK1 (activates), ENV (activates)
   PMID 8940009
   PMID:8940009
- NADHcomp_complex: level 1 if sa1260 = 1 and sa1264 = 1; otherwise 0
   inputs: CYB5R3 (activates), NADH_simple_molecule (activates)
   PMID 17341833, PMID 17401193, PMID 17040106, PMID 17082011, PMID 16814740
   Pubmed:17341833 Pubmed:17401193 Pubmed:17040106 Pubmed:17082011 Pubmed:16814740
- CYB5R3comp_complex: level 1 if sa1430 = 1 and sa1260 = 1; otherwise 0
   inputs: Nsp7_cytoplasm (sa1430) (activates), CYB5R3 (activates)
   PMID 32353859
   PMID: 32353859
- FADcomp_complex: level 1 if sa1260 = 1 and sa1269 = 1; otherwise 0
   inputs: CYB5R3 (activates), FAD_simple_molecule_Mitochondrion (sa1269) (activates)
   PMID 17016423, PMID 17139284, PMID 10592235
   Pubmed:17016423 Pubmed:17139284 Pubmed:10592235
- COMT_complex: level 1 if sa1430 = 1 and sa1277 = 1; otherwise 0
   inputs: Nsp7_cytoplasm (sa1430) (activates), COMT (activates)
   PMID 32353859
   Pubmed:32353859
- GDPcomp_complex: level 1 if sa1270 = 1 and sa1274 = 1; otherwise 0
   inputs: RALA (activates), GDP_simple_molecule (activates)
   PMID 10592235
   Pubmed:10592235
- RALAcomp_complex: level 1 if sa1430 = 1 and sa1270 = 1; otherwise 0
   inputs: Nsp7_cytoplasm (sa1430) (activates), RALA (activates)
   PMID 32353859
   PMID:32353859
- TCcomp_complex: level 1 if sa1277 = 1 and sa1281 = 1; otherwise 0
   inputs: COMT (activates), Tolcapone_drug (activates)
   PMID 20502133, PMID 19503773, PMID 17063156, PMID 18046910, PMID 15697329, PMID 12538800
   Pubmed:20502133 Pubmed:19503773 Pubmed:17063156 Pubmed:18046910 Pubmed:15697329 Pubmed:12538800 Pubmed:11752352 Pubmed:11873938 Pubmed:10882160 Pubmed:9917075
- NCcomp_complex: level 1 if sa1277 = 1 and sa1284 = 1; otherwise 0
   inputs: COMT (activates), Entacapone_drug (activates)
   PMID 12876237, PMID 12538800, PMID 11752352, PMID 11939936, PMID 11873938, PMID 11440283
   Pubmed:12876237 Pubmed:12538800 Pubmed:11752352 Pubmed:11939936 Pubmed:11873938 Pubmed:11440283 Pubmed:10981253 Pubmed:10439935 Pubmed:9808337 Pubmed:10882160
- DCcomp_complex: level 1 if sa1277 = 1 and sa1287 = 1; otherwise 0
   inputs: COMT (activates), 3,5-Dinitrocatechol_drug (activates)
   PMID 17016423, PMID 17139284, PMID 10592235
   Pubmed:17016423 Pubmed:17139284 Pubmed:10592235
- ACcomp_complex: level 1 if sa1277 = 1 and sa1290 = 1; otherwise 0
   inputs: COMT (activates), Ademetionine_drug (activates)
   PMID 20196537, PMID 18486144
   Pubmed:20196537 Pubmed:18486144
- DNCcomp_complex: level 1 if sa1277 = 1 and sa1293 = 1; otherwise 0
   inputs: COMT (activates), (3,4-DIHYDROXY-2-NITROPHENYL)(PHENYL)METHANONE_drug (activates)
   PMID 10592235
   Pubmed:10592235
- MCcomp_complex: level 1 if sa1277 = 1 and sa1296 = 1; otherwise 0
   inputs: COMT (activates), 2-Methoxyestradiol_drug (activates)
   PMID 1170911
   Pubmed:1170911
- RAB7comp_complex: level 1 if sa1430 = 1 and sa1300 = 1; otherwise 0
   inputs: Nsp7_cytoplasm (sa1430) (activates), RAB7A (activates)
   PMID 32353859
- RGcomp_complex_cytoplasm (csa99): level 1 if sa1300 = 1 and sa1274 = 1; otherwise 0
   inputs: RAB7A (activates), GDP_simple_molecule (activates)
   PMID 10592235
   Pubmed:10592235
- SScomp_complex: level 1 if sa1408 = 1 and sa1412 = 1; otherwise 0
   inputs: SIRT5 (activates), Suramin_drug (activates)
   PMID 17355872
- RGcomp_complex_cytoplasm (csa101): level 1 if sa1305 = 1 and sa1274 = 1; otherwise 0
   inputs: RHOA (activates), GDP_simple_molecule (activates)
   PMID 17016423, PMID 17139284, PMID 10592235
   Pubmed:17016423 Pubmed:17139284 Pubmed:10592235
- nek9comp_complex: level 1 if sa1424 = 1 and sa979 = 1; otherwise 0
   inputs: Nsp9_nucleus (activates), NEK9 (activates)
   PMID 32353859
   PMID:32353859
- MPHOSPHcomp_complex: level 1 if sa997 = 1 and sa1312 = 1; otherwise 0
   inputs: Nsp8 (activates), MPHOSPH10 (activates)
   PMID 32353859
   Pubmed:32353859
- ACSLcomp_complex: level 1 if sa1421 = 1 and sa1247 = 1; otherwise 0
   inputs: Nsp7_cytoplasm (sa1421) (activates), ACSL3 (activates)
   PMID 32353859
   Pubmed:32353859
- IMercomp_complex: level 1 if sa1395 = 1 and sa1402 = 1; otherwise 0
   inputs: IMPDH2 (activates), Mercaptopurine_drug (activates)
   PMID 18506437, PMID 11752352
   Pubmed:18506437 Pubmed:11752352
- MRPScomp_complex: level 1 if sa1325 = 1 and sa997 = 1 and sa1328 = 1; otherwise 0
   inputs: MRPS5 (activates), Nsp8 (activates), MRPS2 (activates)
   PMID 32353859
   Pubmed:32353859
- IRcomp_complex: level 1 if sa1395 = 1 and sa1405 = 1; otherwise 0
   inputs: IMPDH2 (activates), Ribavirin_drug (activates)
   PMID 17139284, PMID 17016423
   Pubmed:17016423 Pubmed:17139284
- LOXcomp_complex: level 1 if sa1138 = 1 and sa1127 = 1 and sa1433 = 1; otherwise 0
   inputs: FBLN5 (activates), LOXL1 (activates), PLG (activates)
   PMID 21001709, PMID 14745449
   PMID:14745449
- SEPSECScomp_complex: level 1 if sa997 = 1 and sa1337 = 1; otherwise 0
   inputs: Nsp8 (activates), SEPSECS (activates)
   PMID 32353859
   Pubmed:32353859
- NOL10comp_complex: level 1 if sa997 = 1 and sa1343 = 1; otherwise 0
   inputs: Nsp8 (activates), NOL10 (activates)
   PMID 32353859
   Pubmed:32353859
- SRP72comp_complex: level 1 if sa1421 = 1 and sa1346 = 1; otherwise 0
   inputs: Nsp7_cytoplasm (sa1421) (activates), SRP72 (activates)
   PMID 32353859
   Pubmed:32353859
- NLcomp_complex: level 1 if sa1349 = 1 and sa1353 = 1; otherwise 0
   inputs: NARS2 (activates), L-Asparagine_simple_molecule (activates)
   PMID 16753178, PMID 12874385
   Pubmed:16753178 Pubmed:12874385 Formula: C4H8N2O3 | CAS: 70-47-3
- SIRT5comp_complex: level 1 if sa1378 = 1 and sa1408 = 1; otherwise 0
   inputs: Nsp14_cytoplasm (activates), SIRT5 (activates)
   PMID 32353859
   Pubmed:32353859
- AATFcomp_complex: level 1 if sa997 = 1 and sa1330 = 1; otherwise 0
   inputs: Nsp8 (activates), AATF (activates)
   PMID 32353859
   Pubmed:32353859
- INPDH2comp_complex: level 1 if sa1426 = 1 and sa1395 = 1; otherwise 0
   inputs: Nsp14_nucleus (activates), IMPDH2 (activates)
   PMID 32353859
   Pubmed:32353859
- DDX10comp_complex: level 1 if sa997 = 1 and sa1366 = 1; otherwise 0
   inputs: Nsp8 (activates), DDX10 (activates)
   PMID 32353859
   Pubmed:32353859
- TCFcomp_complex: level 1 if sa1184 = 1 and sa1207 = 1; otherwise 0
   inputs: Nsp12 (activates), TCF12 (activates)
   PMID 32353859
   Piubmed:32353859
- ERGIC1comp_complex: level 1 if sa1429 = 1 and sa1383 = 1; otherwise 0
   inputs: Nsp10_nucleus (activates), ERGIC1 (activates)
   PMID 32353859
   Pubmed:32353859
- GFERcomp_complex: level 1 if sa1422 = 1 and sa1386 = 1; otherwise 0
   inputs: Nsp10_cytoplasm (sa1422) (activates), GFER (activates)
   PMID 32353859
   Pubmed:32353859
- FGCOMP_complex: level 1 if sa1386 = 1 and sa1389 = 1; otherwise 0
   inputs: GFER (activates), FAD_simple_molecule_Mitochondrion (sa1389) (activates)
   PMID 10592235
   Pubmed:10592235
- AP2M1comp_complex: level 1 if sa1257 = 1 and sa1380 = 1; otherwise 0
   inputs: Nsp10_cytoplasm (sa1257) (activates), AP2M1 (activates)
   PMID 32353859
   Pubmed:32353859
- IMcomp_complex: level 1 if sa1395 = 1 and sa1398 = 1; otherwise 0
   inputs: IMPDH2 (activates), Mycophenolic acid_drug (activates)
   PMID 17496727
- NGDNcomp_complex: level 1 if sa997 = 1 and sa1358 = 1; otherwise 0
   inputs: Nsp8 (activates), NGDN (activates)
   PMID 32353859
   Pubmed:32353859
- CCDCcomp_complex: level 1 if sa997 = 1 and sa1315 = 1; otherwise 0
   inputs: Nsp8 (activates), CCDC86 (activates)
   PMID 32353859
   Pubmed:32353859
- MEPCEcomp_complex: level 1 if sa997 = 1 and sa1361 = 1 and sa1364 = 1; otherwise 0
   inputs: Nsp8 (activates), MEPCE (activates), LARP7 (activates)
   PMID 32353859, PMID 29845934, PMID 26725010, PMID 24778252, PMID 18483487, PMID 17643375
   PUBMED:32353859 Pubmed:29845934 Pubmed:26725010 Pubmed:24778252 Pubmed:18483487 Pubmed:17643375
- homodimer_complex: level 1 if a7c94 = 1; otherwise 0
   inputs: Nsp9_cytoplasm (a7c94) (activates)
   PMID 19153232
   https://pubmed.ncbi.nlm.nih.gov/19153232/
- NARS2comp_complex: level 1 if sa997 = 1 and sa1349 = 1; otherwise 0
   inputs: Nsp8 (activates), NARS2 (activates)
- ZNF250comp_complex: level 1 if sa1426 = 1 and sa1415 = 1; otherwise 0
   inputs: Nsp14_nucleus (activates), ZNF250 (activates)
- PEG10comp_complex: level 1 if sa1378 = 1 and sa1418 = 1; otherwise 0
   inputs: Nsp14_cytoplasm (activates), PEG10 (activates)
- EDN1_nucleus (sa1003): level 1 if sa1006 = 1; otherwise 0
   inputs: EDN1_rna (activates)
   PMID 20837776
   10.1096/fj.10-161612 PMID:20837776
- EDN1_rna: level 1 if sa983 = 1; otherwise 0
   inputs: DCAF7 (activates)
   PMID 27880803
   https://doi.org/10.1371/journal.pone.0166984 PMID:27880803
- EDN1_nucleus (sa1074): level 1 if sa1006 = 1; otherwise 0
   inputs: EDN1_rna (activates)
   PMID 20837776
   PMID:20837776
- virus_replication_phenotype: level 1 if csa64 = 1; otherwise 0
   inputs: Nsp7812_complex_cytoplasm (csa64) (activates)
- Neutrophil_activation_phenotype: level 1 if csa85 = 1; otherwise 0
   inputs: pathogen_complex (activates)
- Mycophenolic acid_drug: level 1 if sa1401 = 1; otherwise 0
   inputs: Mycophenolate mofetil_drug (activates)
   PMID 15570183
   PubMed:15570183
- PLG: level 1 if sa1432 = 1 and sa1434 = 1; otherwise 0
   inputs: PLAT (activates), Nafamostat_drug (activates)
   PMID 5006793